One subsystem of Sco-GEM, a genome-scale metabolic model of Streptomyces coelicolor A3(2): 1 reaction and 1 gene.
The model file names no subsystems; reactions are grouped by the subsystem or pathway that their identifiers have in BiGG, VMH, KEGG or MetaCyc, so a group may be only a fragment of its pathway.

- 5-Methylthioadenosine + H2O + H+ -> S-methyl-5-thioinosine + Ammonium in the cytoplasm. 5-methylthioadenosine deaminase;S-methyl-5'-thioadenosine deaminase (EC 3.5.4.31), encoded by G_SCO1984 [SCO1984]. Rhea 25028; MetaNetX MNXR113074.

Subsystem: S-methyl-5'-thioadenosine degradation III